MNXR119047: reaction in the MetaNetX namespace

Reaction: Chikusetsusaponin-V = oleanolate 3-O-beta-D-glucoside
Not balanced or not checked.

The same reaction in each source database:
- MetaCyc RXN-14976: oleanolate 3-O-beta-D-glucoside => ginsenoside Ro
- ModelSEED rxn46714: oleanolate 3-O-beta-D-glucoside = Ginsenoside Ro
